propane amide (cpd16664) in ModelSEED biochemistry

formula C3H7NO, charge 0, mass 73.0

Formed in:
- H2O + propane nitrile <=> propane amide (rxn12231)
Consumed in:
- H2O + propane amide <=> NH3 + Propionate (rxn12230)